# The Mitochondrial ATP synthase Stress-responsive Protein (MASP) Family (TC 8.A.73)

Transporter Classification Database family. Class 8: Accessory Factors Involved in Transport; subclass 8.A: Auxiliary transport proteins.

The expression of the AtMtATP6 (At3g46430) gene in Arabidopsis suspension-cultured cells was induced by several abiotic stresses: salts, drought and cold. Over-expression of the AtMtATP6 gene in transgenic yeast and Arabidopsis thaliana plants increased resistance to salt, drought, oxidation and cold stresses (Zhang et al. 2008). This suggests that induction of this small protein of 55 aas and 1 putative TMS, possibly a subunit of the mitochondrial F1F0-ATPase, plays a role in stress tolerance.